chm (ZFIN:ZDB-GENE-030318-2)
GO-CAM causal activity model. Organism: Danio rerio.

Annotated activities:
- chm has Rab geranylgeranyltransferase activity [mutant phenotype: PMID 19117920]
- chm acts causally upstream of or within swim bladder inflation [mutant phenotype: PMID 18809619]
- chm acts causally upstream of or within retina homeostasis [mutant phenotype: PMID 27329764]
- chm acts causally upstream of or within maintenance of cell number [mutant phenotype: PMID 28055019]
- chm acts causally upstream of or within iridophore differentiation [mutant phenotype: PMID 14983050]
- chm acts causally upstream of or within inner ear auditory receptor cell differentiation [mutant phenotype: PMID 14983050]
- chm acts causally upstream of or within retina morphogenesis in camera-type eye [mutant phenotype: PMID 19117920]
- chm acts causally upstream of or within retina layer formation [mutant phenotype: PMID 27329764]
- chm acts causally upstream of or within negative regulation of apoptotic process [mutant phenotype: PMID 28230863]
- chm acts causally upstream of or within detection of mechanical stimulus involved in sensory perception of sound [mutant phenotype: PMID 14983050]